Organism: Listeria welshimeri serovar 6b (strain ATCC 35897 / DSM 20650 / CCUG 15529 / CIP 8149 / NCTC 11857 / SLCC 5334 / V8)

Sub-pathway: 1,4-dihydroxy-2-naphthoate from chorismate
Step 2 of 7: 2-succinyl-5-enolpyruvyl-6-hydroxy-3-cyclohexene-1-carboxylate synthase, gene menD (lwe1693), UniProt A0AJC9, EC 2.2.1.9
  isochorismate + 2-oxoglutarate + H(+) = 5-enolpyruvoyl-6-hydroxy-2-succinyl-cyclohex-3-ene-1-carboxylate + CO2 [RHEA:25593]
  Cofactors: Mg(2+), Mn(2+), thiamine diphosphate
  Evidence for the pathway: by sequence model

Pathway: 1,4-dihydroxy-2-naphthoate biosynthesis (quinol/quinone metabolism) in Listeria welshimeri serovar 6b (strain ATCC 35897 / DSM 20650 / CCUG 15529 / CIP 8149 / NCTC 11857 / SLCC 5334 / V8).
